EC 6.4.1.2: acetyl-CoA carboxylase

Class: Ligases (EC 6.-.-.-) > Forming carbon-carbon bonds (EC 6.4.-.-) > Forming carbon-carbon bonds (EC 6.4.1.-)
Reaction catalysed:
- hydrogencarbonate + acetyl-CoA + ATP = malonyl-CoA + ADP + phosphate + H(+)
Rhea reactions: hydrogencarbonate + acetyl-CoA + ATP = malonyl-CoA + ADP + phosphate + H(+) (RHEA:11308)
Comments:
- This enzyme is a multi-domain polypeptide that catalyzes three different activities - a biotin carboxyl-carrier protein (BCCP), a biotin carboxylase that catalyzes the transfer of a carboxyl group from hydrogencarbonate to the biotin molecule carried by the carrier protein, and the transfer of the carboxyl group from biotin to acetyl-CoA, forming malonyl-CoA.
- In some organisms these activities are catalyzed by separate enzymes (see EC 6.3.4.14 and EC 2.1.3.15).
- The carboxylation of the carrier protein requires ATP, while the transfer of the carboxyl group to acetyl-CoA does not.
Cofactors recorded on its proteins: biotin (21), Mn(2+) (16), Mg(2+) (12)
Pathways recorded on its proteins:
- Lipid metabolism; malonyl-CoA biosynthesis; malonyl-CoA from acetyl-CoA (22)
- Secondary metabolite biosynthesis (1)

Swiss-Prot proteins (22 in 17 organisms):
- Arabidopsis thaliana (Mouse-ear cress): ACC1 (Q38970), ACC2 (F4I1L3)
- Bos taurus (Bovine): ACACA (Q9TTS3)
- Catharanthus roseus (Madagascar periwinkle) (Vinca rosea): P85438
- Cryptosporiopsis sp. (strain 8999): dmxL1 (A0A4P8DJE6)
- Dictyostelium discoideum (Social amoeba): accA (Q54J08)
- Gallus gallus (Chicken): ACAC (P11029)
- Homo sapiens (Human): ACACA (Q13085), ACACB (O00763)
- Mus musculus (Mouse): Acaca (Q5SWU9), Acacb (E9Q4Z2)
- Oryza sativa subsp. japonica (Rice): ACC1 (Q8S6N5), ACC2 (B9FK36)
- Ovis aries (Sheep): ACACA (Q28559)
- Rattus norvegicus (Rat): Acaca (P11497)
- Saccharomyces cerevisiae (strain ATCC 204508 / S288c) (Baker's yeast): ACC1 (Q00955), HFA1 (P32874)
- Saccharomyces cerevisiae (strain JAY291) (Baker's yeast): HFA1 (C7GRE4)
- Saccharomyces cerevisiae (strain Lalvin EC1118 / Prise de mousse) (Baker's yeast): HFA1 (C8ZF72)
- Saccharomyces cerevisiae (strain RM11-1a) (Baker's yeast): HFA1 (B3LM95)
- Saccharomyces cerevisiae (strain YJM789) (Baker's yeast): HFA1 (A6ZMR9)
- Schizosaccharomyces pombe (strain 972 / ATCC 24843) (Fission yeast): cut6 (P78820)
